Caption: The biotin cycle and the HCS-dependent transcriptional regulation in human cells. Shown is a schematic representation of the biotin cycle (green arrows) and the HCS-dependent signal transduction pathway (red arrows) responsible for the transcriptional regulation of PC, PCC, MCC, ACC, sodium-dependent multivitamin transporter (SMVT), and HCS. The enzymes participating in the HCS pathway are sGC and PKG.
Paper: Impaired Biotinidase Activity Disrupts Holocarboxylase Synthetase  Expression in Late Onset Multiple Carboxylase  Deficiency. Anylu Pérez-Monjaras, et al. J Biol Chem. 2008 Dec 5;283(49):34150-34158. PMC2662232, F1
Pathway figure: The biotin cycle and the HCS-dependent transcriptional regulation in  human cells
